EC 1.97.1.15: UbiUV (BRENDA)

Protein:
- ubiU (P45527), ubiV (P45475) (P45527: ubiquinone biosynthesis protein UbiU, P45475: ubiquinone biosynthesis protein UbiV; substrain MG1655); Escherichia coli [Ferizhendi 2024]

Natural substrates and products:
- a 2-(all-trans-polyprenyl)phenol + prephenate + acceptor -> a 3-(all-trans-polyprenyl)benzene-1,2-diol + 3-phenyl-2-oxopropanoate + CO2 + reduced acceptor; Escherichia coli [Ferizhendi 2024]
- a 2-methoxy-6-(all-trans-polyprenyl)phenol + prephenate + acceptor -> a 2-methoxy-6-(all-trans-polyprenyl)benzene-1,4-diol + 3-phenyl-2-oxopropanoate + CO2 + reduced acceptor; Escherichia coli [Ferizhendi 2024]
- a 5-methoxy-2-methyl-3-(all-trans-polyprenyl)benzene-1,4-diol + prephenate + acceptor -> a 3-demethylubiquinol + 3-phenyl-2-oxopropanoate + CO2 + reduced acceptor; Escherichia coli [Ferizhendi 2024]

Cofactors:
- 4Fe-4S-center; Escherichia coli [Ferizhendi 2024]

Function:
- metabolism (the enzyme catalyses three hydroxylation reactions in the oxygen-independent pathway for ubiquinone biosynthesis); Escherichia coli [Ferizhendi 2024]

Names used:
- UbiUV; Escherichia coli [Ferizhendi 2024]

References:
[Ferizhendi 2024] Ferizhendi, K.; Simon, P.; Pelosi, L.; Sechet, E.; Arulanandam, R.; Chehade, M.; Rey, M.; Onal, D.; Flandrin, L.; Chreim, R.; Faivre, B.; Chau-Duy-Tam Vo, S.; Arias-Cartin, R.; Barras, F.; Fontecave, M.; Bouveret, E.; Lombard, M.; Pierrel, F. An organic O donor for biological hydroxylation reactions (2024), Proc. Natl. Acad. Sci. USA, 121, e2321242121.